A drug

## Properties
Formula: C7H6O
Exact mass: 106.0419
Mol weight: 106.1219

## Efficacy
Pharmaceutic aid (flavor)

Name of this drug: Benzaldehyde (NF)
KEGG drug D02314

## Comment
Same as: C00261

## Cross-references
CAS: 100-52-7
PubChem: 7849373
ChEBI: 17169
PDB-CCD: HBX[PDBj]
LigandBox: D02314
NIKKAJI: J4.010J
